Alachlor (cpd07813) in ModelSEED biochemistry

formula C14H20ClNO2, charge 0, mass 269.0; SMILES CCc1cccc(CC)c1N(COC)C(=O)CCl; InChIKey XCSGPAVHZFQHGE-UHFFFAOYSA-N

Synonyms: 2-Chloro-2',6'-diethyl-N-(methoxymethyl)acetanilide; 2-chloro-N-(2,6-diethylphenyl)-N-(methoxymethyl)acetamide; N-(methoxymethyl)-2-chloro-N-(2,6-diethylphenyl)acetamide; Alachlore; Chloressigsaeure-N-(methoxymethyl)-2,6-diaethylanilid

KEGG C10928; MetaCyc CPD-18948; ChEBI 2533

Formed in:
- H2O + Butachlor <=> Optal + Alachlor (rxn47791)
Consumed in:
- O2 + 2 H+ + Alachlor + 2 Reduced-ferredoxins <=> H2O + 2 Oxidized-ferredoxins + methyl formate + 2-chloro-N-(2,6-diethylphenyl)acetamide (rxn45774)
- O2 + 2 H+ + Alachlor + 2 reduced [2Fe-2S]-[ferredoxin] <=> H2O + methyl formate + 2-chloro-N-(2,6-diethylphenyl)acetamide + 2 oxidized [2Fe-2S]-[ferredoxin] (rxn53281)